N-methyl-N-((3-(4-pyridinyl)phenyl)methyl)-4'-(aminocarbonyl)(1,1'-biphenyl)-4-yl ester, carbamic acid
Mus musculus, Comparative Toxicogenomics Database, MeSH C584421

Effects on cell and tissue processes:
- N-methyl-N-((3-(4-pyridinyl)phenyl)methyl)-4'-(aminocarbonyl)(1,1'-biphenyl)-4-yl ester, carbamic acid inhibits the reaction [[Lipopolysaccharides affects icosanoid secretion] which results in increased secretion of Thromboxane B2], in Peritoneum, Macrophages (PMID 30301768)
- N-methyl-N-((3-(4-pyridinyl)phenyl)methyl)-4'-(aminocarbonyl)(1,1'-biphenyl)-4-yl ester, carbamic acid inhibits the reaction [[Lipopolysaccharides affects prostaglandin secretion] which results in increased secretion of Dinoprostone], in Peritoneum, Macrophages (PMID 30301768)
